Macropsia
Organism: Homo sapiens
Source: DisGeNet, disease

Members (6):
- ATXN7, CLN6, TSEN2, TSEN34, TSEN54, TTPA